Caption: The signaling pathway of mosquito’s innate immunity: The innate immune response in the mosquito is triggered by PRRs that detect the presence of a pathogen, and this event leads to a series of signaling cascades downstream. The Toll pathway triggers transcription factors such as NF‐κB and the expression of various immune effectors like antimicrobial peptides (AMPs)
Paper: Advancing Malaria Vector Control: Insights Into Mosquito Immunity and Genetic Strategies. Wisdom D. Cleanclay, et al. ScientificWorldJournal. 2026;2026(NA). PMC13087609, F1
Pathway figure: Signaling pathway of mosquito’s innate immunity: The innate immune response in the mosquito is triggered by PRRs that detect the presence of a pathogen, and this event leads to a series of signaling cascades downstream
